MNXR166606: reaction in the MetaNetX namespace

Reaction: D-alanine + L-alanyl-gamma-D-glutamyl-meso-2,6-diaminopimelate = L-alanyl-gamma-D-glutamyl-meso-2,6-diaminopimeloyl-D-alanine + H2O
Mass and charge balanced.
Compounds:
- D-alanine (MNXM1105731; chebi:57416), C3H7NO2, charge 0, SMILES C[C@@H]([NH3+])C(=O)[O-]
- L-alanyl-gamma-D-glutamyl-meso-2,6-diaminopimelate (MNXM726061; chebi:61401), C15H25N4O8, charge -1, SMILES C[C@H]([NH3+])C(=O)N[C@H](CCC(=O)N[C@H](CCC[C@H]([NH3+])C(=O)[O-])C(=O)[O-])C(=O)[O-]
- L-alanyl-gamma-D-glutamyl-meso-2,6-diaminopimeloyl-D-alanine (MNXM5804; chebi:61983), C18H30N5O9, charge -1, SMILES C[C@H]([NH3+])C(=O)N[C@H](CCC(=O)N[C@H](CCC[C@H]([NH3+])C(=O)[O-])C(=O)N[C@H](C)C(=O)[O-])C(=O)[O-]
- H2O (WATER; mnx:WATER), H2O, charge 0, SMILES [H]O[H]

The same reaction in each source database:
- Rhea 29855: L-alanyl-gamma-D-glutamyl-meso-2,6-diaminopimeloyl-D-alanine + H2O = L-alanyl-gamma-D-glutamyl-meso-2,6-diaminopimelate + D-alanine
